GMP biosynthesis via salvage pathway in Klebsiella variicola (strain 342) (Klebsiella pneumoniae)

Class: Purine metabolism

Sub-pathway: GMP from guanine
Step 1 of 1: Xanthine-guanine phosphoribosyltransferase, gene gpt (KPK_4482), UniProt B5Y1E0, EC 2.4.2.-, 2.4.2.22
  guanine + 5-phospho-alpha-D-ribose 1-diphosphate => GMP + diphosphate [RHEA:25424]
  xanthine + 5-phospho-alpha-D-ribose 1-diphosphate => XMP + diphosphate [RHEA:10800]
  hypoxanthine + 5-phospho-alpha-D-ribose 1-diphosphate => IMP + diphosphate [RHEA:17973]
  Cofactors: Mg(2+)
  Location: Cell inner membrane; Peripheral membrane protein
  Function: Purine salvage pathway enzyme that catalyzes the transfer of the ribosyl-5-phosphate group from 5-phospho-alpha-D-ribose 1-diphosphate (PRPP) to the N9 position of the 6-oxopurines guanine and xanthine to form the corresponding ribonucleotides GMP (guanosine 5'-monophosphate) and XMP (xanthosine 5'-monophosphate), with the release of PPi. To a lesser extent, also acts on hypoxanthine.
  Evidence for the pathway: by sequence model
